Reaction: Isocitrate + thio-NAD+ <-> H+ + CO2 + 2-Oxoglutarate + thio-NADH (SABIO-RK)

Rhodomicrobium vannielii: isocitrate dehydrogenase (NAD+) (EC 1.1.1.41), Rvan_1989 (E3I1D3). Source: Purification and characterization of a monomeric isocitrate dehydrogenase with dual coenzyme specificity from the photosynthetic bacterium Rhodomicrobium vannielii (PMID 1935983).
  thio-NAD+ + Isocitrate => CO2 + thio-NADH + H+ + 2-Oxoglutarate; cofactor Mn2+; pH 8, 30 °C; concentration(Isocitrate) 0.0005 M, Km(thio-NAD+) 0.00377 M, concentration(Mn2+) 0.002 M